Relations of Homo sapiens PPIL4 in Comparative Toxicogenomics Database, through Pathway Commons
This database curates links between chemicals and genes. Its gene-to-gene pairs are inferred by rule, often only because both genes are linked to the same chemical, so the cited papers may not show a direct effect.

PPIL4 has its state changed by OGA.
PPIL4 is affected by (+)-catechin [PMID 24763279]; FR900359 [PMID 37730182]; Lactic Acid [PMID 30851411]; N(alpha)-methyl-L-tryptophan [PMID 31054353]; acrylamide [PMID 32763439]; aflatoxin B1 [PMID 27153756]; all-trans-retinoic acid [PMID 33167477]; aristolochic acid A [PMID 33212167]; benzo[a]pyrene diol epoxide I [PMID 20018196]; cadmium atom [PMID 24376830]; caffeine [PMID 35688186]; cisplatin [PMID 27392435]; copper(II) sulfate [PMID 19549813]; coumarin [PMID 35688186]; cyclosporin A [PMID 25562108]; dicrotophos [PMID 28302478]; enzyme inhibitor [PMID 23301498]; formaldehyde [PMID 23649840]; hydralazine [PMID 17183730]; methotrexate [PMID 17400583]; methyl methanesulfonate [PMID 23649840]; paracetamol [PMID 22230336]; perfluorooctane-1-sulfonic acid [PMID 27153767]; quercetin [PMID 15221776, 21632981]; ribonucleotide.
PPIL4 is affected by sodium arsenite [PMID 28589171]; valproic acid [PMID 17183730, 23179753, 27188386].